# Becker muscular dystrophy
KEGG disease H01964
Category: Nervous system disease; Musculoskeletal disease

Becker muscular dystrophy (BMD) is an X-linked neuromuscular disorder principally affecting males. It is caused by mutations in the DMD gene, which codes for dystrophin. In Becker muscular dystrophy, the distribution of muscle wasting and weakness is closely similar to that in Duchenne muscular dystrophy, but the course of the disease is more benign.

Genes:
- DMD (dystrophin)

Parent group:
- Dystrophinopathies

Classification:
- Human diseases in ICD-11 classification > 08 Diseases of the nervous system > Diseases of neuromuscular junction or muscle > Primary disorders of muscles > 8C70  Muscular dystrophy

Cross-references:
- ICD-11: 8C70.0
- MeSH: D020388
- OMIM: 300376

References:
- Beggs AH et al. Exploring the molecular basis for variability among patients with Becker muscular dystrophy: dystrophin gene and protein studies. Am J Hum Genet 49:54-67 (1991) PMID:2063877
- Emery AE. The muscular dystrophies. Lancet 359:687-95 (2002) doi:10.1016/S0140-6736(02)07815-7
